Reaction: UDP-alpha-D-kanosamine:paromamine 1-alpha-D-kanosaminyltransferase
KEGG reaction R10426

Equation
UDP-kanosamine + Paromamine <=> UDP + Kanamycin C

Compounds
* UDP (C00015, C9H14N2O12P2)
* Paromamine (C01743, C12H25N3O7)
* Kanamycin C (C01823, C18H36N4O11)
* UDP-kanosamine (C12211, C15H25N3O16P2)

Substrate-product pairs
* UDP / UDP-kanosamine (RC00005)
* Paromamine / Kanamycin C (RC00049)

Pathways
* Neomycin, kanamycin and gentamicin biosynthesis (map00524)
* Biosynthesis of secondary metabolites (map01110)

Enzymes
* 2'-deamino-2'-hydroxyneamine 1-alpha-D-kanosaminyltransferase (EC 2.4.1.301)

Orthologs
* 2'-deamino-2'-hydroxyneamine 1-alpha-D-kanosaminyltransferase (kanE, kanM2, K20573)

Cross-references
* RHEA: 35790
